# Elubrixin (USAN)
KEGG drug D10332

## Properties
Formula: C17H17Cl2FN4O4S
Exact mass: 462.0332
Mol weight: 463.31

## Efficacy
Anti-inflammatory, Chemokine (C-X-C motif) receptor 2 antagonist

## Targets
CXCR2 (IL8RB, CD182)

## Pathways of the targets
Cytokine-cytokine receptor interaction (hsa04060)
Chemokine signaling pathway (hsa04062)

## Classification
Target-based classification of drugs > Cytokines and receptors > Cytokine receptors > Chemokine receptors > CXCR2 (IL8RB, CD182)

## Comment
Treatment of cystic fibrosis, COPD
Chemical structure group: DG01371

## Cross-references
CAS: 688763-64-6
PubChem: 172232426
